Organism: Homo sapiens
Source: Almen2009, classes

Members (14):
- KCNJ1, KCNJ10, KCNJ11, KCNJ12, KCNJ13, KCNJ14, KCNJ15, KCNJ2, KCNJ3, KCNJ4, KCNJ5, KCNJ6, KCNJ8, KCNJ9

Category: Channels;InwardlyRectifyingKchannel;Voltage_gated_ion_channels